transforming growth factor, alpha (TGFA))
Organism: Homo sapiens

Receptors in cell-cell communication lists:
- EGFR (Epidermal growth factor receptor): listed by Kirouac 2010